Pathway: L-arginine biosynthesis
Organism: Haemophilus influenzae (strain ATCC 51907 / DSM 11121 / KW20 / Rd)

Class: Amino-acid biosynthesis

Regulator: Arginine repressor, gene argR (HI_1209), UniProt P45110
  Location: Cytoplasm
  Function: Regulates arginine biosynthesis genes.

Sub-pathway: L-arginine from L-ornithine and carbamoyl phosphate
Step 2 of 3: Argininosuccinate synthase, gene argG (HI_1727), UniProt P44315, EC 6.3.4.5
  L-citrulline + L-aspartate + ATP = 2-(N(omega)-L-arginino)succinate + AMP + diphosphate + H(+) [RHEA:10932]
  Location: Cytoplasm
Step 3 of 3: Argininosuccinate lyase, gene argH (HI_0811), UniProt P44314, EC 4.3.2.1
  2-(N(omega)-L-arginino)succinate = fumarate + L-arginine [RHEA:24020]
  Location: Cytoplasm
  Evidence for the pathway: by sequence model
